RHEA:23124: ribulose-bisphosphate carboxylase (part 3 of 3)

Enzyme classification: EC 4.1.1.39, ribulose-bisphosphate carboxylase
Equation: 2 (2R)-3-phosphoglycerate + 2 H(+) = D-ribulose 1,5-bisphosphate + CO2 + H2O
Participants:
- 2 x (2R)-3-phosphoglycerate [3-phosphonato-D-glycerate(3−)]: CHEBI:58272; formula C3H4O7P, charge -3; SMILES O=C([O-])[C@H](O)COP(=O)([O-])[O-]
- 2 x H(+) [hydron]: CHEBI:15378; formula H, charge 1; SMILES [H+]
- D-ribulose 1,5-bisphosphate [D-ribulose 1,5-bisphosphate(4−)]: CHEBI:57870; formula C5H8O11P2, charge -4; SMILES O=C(COP(=O)([O-])[O-])[C@H](O)[C@H](O)COP(=O)([O-])[O-]
- CO2 [carbon dioxide]: CHEBI:16526; formula CO2, charge 0; SMILES O=C=O
- H2O [water]: CHEBI:15377; formula H2O, charge 0; SMILES O
Reaction SMILES (left to right): O=C([O-])[C@H](O)COP(=O)([O-])[O-].O=C([O-])[C@H](O)COP(=O)([O-])[O-].[H+].[H+]>>O=C(COP(=O)([O-])[O-])[C@H](O)[C@H](O)COP(=O)([O-])[O-].O=C=O.[H]O[H]
Status: approved, chemically balanced.
Gene Ontology function: GO:0016984 ribulose-bisphosphate carboxylase activity
Cross-references: MetaCyc RIBULOSE-BISPHOSPHATE-CARBOXYLASE-RXN; KEGG R00024

- Nyssa ogeche (Ogeechee tupelo): rbcL, Ribulose bisphosphate carboxylase large chain (P28435; by sequence model)
- Oedogonium cardiacum (Filamentous green alga): rbcL, Ribulose bisphosphate carboxylase large chain (B2X1Y2; by sequence model)
- Oenothera argillicola (Appalachian evening primrose): rbcL, Ribulose bisphosphate carboxylase large chain (B0Z4K9; by sequence model)
- Oenothera biennis (German evening primrose) (Onagra biennis): rbcL, Ribulose bisphosphate carboxylase large chain (B0Z4U3; by sequence model)
- Oenothera elata subsp. hookeri (Hooker's evening primrose) (Oenothera hookeri): rbcL, Ribulose bisphosphate carboxylase large chain (Q9MTP9; by sequence model)
- Oenothera glazioviana (Large-flowered evening primrose) (Oenothera erythrosepala): rbcL, Ribulose bisphosphate carboxylase large chain (B0Z527; by sequence model)
- Oenothera parviflora (Small-flowered evening primrose) (Oenothera cruciata): rbcL, Ribulose bisphosphate carboxylase large chain (B0Z5B1; by sequence model)
- Olimarabidopsis pumila (Dwarf rocket) (Arabidopsis griffithiana): rbcL, Ribulose bisphosphate carboxylase large chain (A4QJU1; by sequence model)
- Olisthodiscus luteus (Marine phytoflagellate): rbcL, Ribulose bisphosphate carboxylase large chain (P14959; by sequence model)
- Oltmannsiellopsis viridis (Marine flagellate) (Oltmannsiella viridis): rbcL, Ribulose bisphosphate carboxylase large chain (Q20EX7; by sequence model)
- Onoclea sensibilis (Sensitive fern): rbcL, Ribulose bisphosphate carboxylase large chain (P48710; by sequence model)
- Onychium japonicum (Japanese claw fern) (Carrot fern): rbcL, Ribulose bisphosphate carboxylase large chain (Q36610)
- Oryza nivara (Indian wild rice) (Oryza sativa f. spontanea): rbcL, Ribulose bisphosphate carboxylase large chain (Q6ENG6; by sequence model)
- Oryza sativa (Rice): rbcL, Ribulose bisphosphate carboxylase large chain (P0C510)
- Oryza sativa subsp. indica (Rice): rbcL, Ribulose bisphosphate carboxylase large chain (P0C511)
- Oryza sativa subsp. japonica (Rice): rbcL, Ribulose bisphosphate carboxylase large chain (P0C512)
- Osmundastrum cinnamomeum (Cinnamon fern) (Osmunda cinnamomea): rbcL, Ribulose bisphosphate carboxylase large chain (P33536; by sequence model)
- Ostreococcus tauri (Marine green alga): rbcL, Ribulose bisphosphate carboxylase large chain (Q0P3J3; by sequence model)
- Ostrya virginiana (American hophornbeam) (Carpinus virginiana): rbcL, Ribulose bisphosphate carboxylase large chain (Q06025; by sequence model)
- Oxalis dillenii (Gray-green wood sorrel): rbcL, Ribulose bisphosphate carboxylase large chain (P28436; by sequence model)
- Pachira aquatica (Guiana chestnut): rbcL, Ribulose bisphosphate carboxylase large chain (Q9XQJ6; by sequence model)
- Panax ginseng (Korean ginseng): rbcL, Ribulose bisphosphate carboxylase large chain (Q68RZ8; by sequence model)
- Pandorea jasminoides (Bower vine): rbcL, Ribulose bisphosphate carboxylase large chain (O98668; by sequence model)
- Paraburkholderia phymatum (strain DSM 17167 / CIP 108236 / LMG 21445 / STM815) (Burkholderia phymatum): cbbL, Ribulose bisphosphate carboxylase large chain (B2JX50; by sequence model)
- Paraburkholderia xenovorans (strain LB400): cbbL, Ribulose bisphosphate carboxylase large chain (Q13QV1; by sequence model)
- Paracoccus denitrificans (strain Pd 1222): cbbL, Ribulose bisphosphate carboxylase large chain (A1B2Q2; by sequence model)
- Paramagnetospirillum magneticum (strain ATCC 700264 / AMB-1) (Magnetospirillum magneticum): cbbM, Ribulose bisphosphate carboxylase (Q2W3S5; by sequence model)
- Paramagnetospirillum magnetotacticum (Aquaspirillum magnetotacticum): cbbM, Ribulose bisphosphate carboxylase (Q8RTI2; by sequence model)
- Parasynechococcus marenigrum (strain WH8102): cbbL, Ribulose bisphosphate carboxylase large chain (Q7U5I8; curator inference; PMID:31507578)
- Parnassia fimbriata (Fringed grass-of-Parnassus): rbcL, Ribulose bisphosphate carboxylase large chain (P28437; by sequence model)
- Passiflora quadrangularis (Grenadine) (Giant granadilla): rbcL, Ribulose bisphosphate carboxylase large chain (P28438; by sequence model)
- Paulinella chromatophora (Freshwater filose amoeba): rbcL, Ribulose bisphosphate carboxylase large chain (A5CKB9; by sequence model)
- Pelargonium grandiflorum (Geranium) (Geranium grandiflorum): rbcL, Ribulose bisphosphate carboxylase large chain (P28417; by sequence model)
- Pelargonium hortorum (Common geranium) (Pelargonium inquinans x Pelargonium zonale): rbcL-A, Ribulose bisphosphate carboxylase large chain (P28439; by sequence model)
- Pellaea andromedifolia (Coffee fern) (Pteris andromedifolia): rbcL, Ribulose bisphosphate carboxylase large chain (Q32770; by sequence model)
- Pellaea rotundifolia (Button fern) (Pteris rotundifolia): rbcL, Ribulose bisphosphate carboxylase large chain (Q32890; by sequence model)
- Persea americana (Avocado): rbcL, Ribulose bisphosphate carboxylase large chain (P30830; by sequence model)
- Persicaria senticosa (Knotweed) (Polygonum senticosum): rbcL, Ribulose bisphosphate carboxylase large chain (O04435; by sequence model)
- Petunia hybrida (Petunia): rbcL, Ribulose bisphosphate carboxylase large chain (P04992)
- Phaeodactylum tricornutum (strain CCAP 1055/1): rbcL, Ribulose bisphosphate carboxylase large chain (Q9TK52; by sequence model)
- Phalaenopsis aphrodite subsp. formosana (Moth orchid): rbcL, Ribulose bisphosphate carboxylase large chain (Q3BAN4; by sequence model)
- Phaseolus vulgaris (Kidney bean) (French bean): rbcL, Ribulose bisphosphate carboxylase large chain (A4GG89; by sequence model)
- Phelline comosa: rbcL, Ribulose bisphosphate carboxylase large chain (P31197; by sequence model)
- Phoenix reclinata (Senegal date palm) (Phoenix senegalensis): rbcL, Ribulose bisphosphate carboxylase large chain (P28262; by sequence model)
- Phuopsis stylosa (Caucasian crosswort) (Crucianella stylosa): rbcL, Ribulose bisphosphate carboxylase large chain (Q32908; by sequence model)
- Physcomitrium patens (Spreading-leaved earth moss) (Physcomitrella patens): rbcL, Ribulose bisphosphate carboxylase large chain (P34915; by sequence model)
- Phytolacca americana (American pokeweed) (Phytolacca decandra): rbcL, Ribulose bisphosphate carboxylase large chain (P25833; by sequence model)
- Picea abies (Norway spruce) (Picea excelsa): rbcL, Ribulose bisphosphate carboxylase large chain (P48711; by sequence model)
- Picea pungens (Colorado spruce) (Picea parryana): rbcL, Ribulose bisphosphate carboxylase large chain (P24674; by sequence model)
- Picea sitchensis (Sitka spruce) (Pinus sitchensis): rbcL, Ribulose bisphosphate carboxylase large chain (P26961; by sequence model)
- Picosynechococcus sp. (strain ATCC 27264 / PCC 7002 / PR-6) (Agmenellum quadruplicatum): cbbL, Ribulose bisphosphate carboxylase large chain (Q44176; by sequence model)
- Pinguicula caerulea (Blueflower butterwort): rbcL, Ribulose bisphosphate carboxylase large chain (P28440; by sequence model)
- Pinus balfouriana (Foxtail pine): rbcL, Ribulose bisphosphate carboxylase large chain (P26962; by sequence model)
- Pinus edulis (Pinyon pine) (Pinus cembroides var. edulis): rbcL, Ribulose bisphosphate carboxylase large chain (P24675; by sequence model)
- Pinus koraiensis (Korean pine): rbcL, Ribulose bisphosphate carboxylase large chain (Q7GUD0; by sequence model)
- Pinus krempfii (Krempf's pine): rbcL, Ribulose bisphosphate carboxylase large chain (P26963; by sequence model)
- Pinus longaeva (Great Basin bristlecone pine) (Pinus aristata var. longaeva): rbcL, Ribulose bisphosphate carboxylase large chain (P24677; by sequence model)
- Pinus pinaster (Maritime pine): rbcL, Ribulose bisphosphate carboxylase large chain (P81080)
- Pinus pinea (Italian stone pine): rbcL, Ribulose bisphosphate carboxylase large chain (P24678; by sequence model)
- Pinus radiata (Monterey pine) (Pinus insignis): rbcL, Ribulose bisphosphate carboxylase large chain (P24679; by sequence model)
- Pinus thunbergii (Japanese black pine) (Pinus thunbergiana): rbcL, Ribulose bisphosphate carboxylase large chain (P41621; by sequence model)
- Pinus virginiana (Virginia pine): rbcL, Ribulose bisphosphate carboxylase large chain (Q8WKC9; by sequence model)
- Pinus wallichiana (Himalayan white pine) (Pinus griffithii): rbcL, Ribulose bisphosphate carboxylase large chain (P24676; by sequence model)
- Piper cenocladum (Ant piper): rbcL, Ribulose bisphosphate carboxylase large chain (Q06GQ2; by sequence model)
- Pisum sativum (Garden pea) (Lathyrus oleraceus): rbcL, Ribulose bisphosphate carboxylase large chain (P04717; curator inference; PMID:23295478, PMID:26197050)
- Platanus occidentalis (Sycamore) (American plane tree): rbcL, Ribulose bisphosphate carboxylase large chain (P28441; by sequence model)
- Platytheca verticillata: rbcL, Ribulose bisphosphate carboxylase large chain (P28442; by sequence model)
- Pleurastrum terricola (Filamentous green alga) (Leptosira terrestris): rbcL, Ribulose bisphosphate carboxylase large chain (A6YG96; by sequence model)
- Plumbago auriculata (Cape leadwort): rbcL, Ribulose bisphosphate carboxylase large chain (Q43036; by sequence model)
- Polaromonas naphthalenivorans (strain CJ2): cbbM, Ribulose bisphosphate carboxylase (A1VNQ9; by sequence model)
- Polemonium reptans (Greek valerian) (Jacob's ladder): rbcL, Ribulose bisphosphate carboxylase large chain (Q05992; by sequence model)
- Poliothyrsis sinensis (Chinese pearlbloom tree): rbcL, Ribulose bisphosphate carboxylase large chain (Q9GHP8; by sequence model)
- Polystichum munitum (Western sword-fern) (Aspidium munitum): rbcL, Ribulose bisphosphate carboxylase large chain (P48712; by sequence model)
- Populus alba (White poplar): rbcL, Ribulose bisphosphate carboxylase large chain (Q14FE9; by sequence model)
- Populus tremuloides (Quaking aspen): rbcL, Ribulose bisphosphate carboxylase large chain (P48713; by sequence model)
- Populus trichocarpa (Western balsam poplar) (Populus balsamifera subsp. trichocarpa): rbcL, Ribulose bisphosphate carboxylase large chain (A4GYR8; by sequence model)
- Porphyra purpurea (Red seaweed) (Ulva purpurea): rbcL, Ribulose bisphosphate carboxylase large chain (P51226; by sequence model)
- Porphyra umbilicalis (Purple laver) (Red alga): rbcL, Ribulose bisphosphate carboxylase large chain (Q760R7)
- Porphyridium aerugineum (Red microalga): rbcL, Ribulose bisphosphate carboxylase large chain (Q09119; by sequence model)
- Proboscidea louisianica (Louisiana Devil's-claw) (Martynia louisianica): rbcL, Ribulose bisphosphate carboxylase large chain (P28444; by sequence model)
- Prochlorococcus marinus (strain AS9601): cbbL, Ribulose bisphosphate carboxylase large chain (A2BQ31; by sequence model)
- Prochlorococcus marinus (strain MIT 9211): cbbL, Ribulose bisphosphate carboxylase large chain (A9BEH3; by sequence model)
- Prochlorococcus marinus (strain MIT 9215): cbbL, Ribulose bisphosphate carboxylase large chain (A8G3R5; by sequence model)
- Prochlorococcus marinus (strain MIT 9301): cbbL, Ribulose bisphosphate carboxylase large chain (A3PBS4; by sequence model)
- Prochlorococcus marinus (strain MIT 9303): cbbL, Ribulose bisphosphate carboxylase large chain (A2C7U9; by sequence model)
- Prochlorococcus marinus (strain MIT 9312): cbbL, Ribulose bisphosphate carboxylase large chain (Q31BY4; by sequence model)
- Prochlorococcus marinus (strain MIT 9313): cbbL, Ribulose bisphosphate carboxylase large chain (Q7V6F8; by sequence model)
- Prochlorococcus marinus (strain MIT 9515): cbbL, Ribulose bisphosphate carboxylase large chain (A2BVL2; by sequence model)
- Prochlorococcus marinus (strain NATL1A): cbbL, Ribulose bisphosphate carboxylase large chain (A2C106; by sequence model)
- Prochlorococcus marinus (strain NATL2A): cbbL, Ribulose bisphosphate carboxylase large chain (Q46GN1; by sequence model)
- Prochlorococcus marinus (strain SARG / CCMP1375 / SS120): cbbL, Ribulose bisphosphate carboxylase large chain (Q7VD33; by sequence model)
- Prochlorothrix hollandica: cbbL, Ribulose bisphosphate carboxylase large chain (P27568; by sequence model)
- Prorocentrum minimum (Dinoflagellate) (Exuviaella minima): rbcL, Ribulose bisphosphate carboxylase (Q6Y9H0)
- Prunus domestica (Garden plum): rbcL, Ribulose bisphosphate carboxylase large chain (P28445; by sequence model)
- Pseudolarix amabilis (Golden larch) (Pseudolarix kaempferi): rbcL, Ribulose bisphosphate carboxylase large chain (P24681; by sequence model)
- Pseudonocardia dioxanivorans (strain ATCC 55486 / DSM 44775 / JCM 13855 / CB1190): cbbL, Ribulose bisphosphate carboxylase large chain (F4CQ77; curator inference; PMID:23663433)
- Pseudotsuga menziesii (Douglas-fir) (Abies menziesii): rbcL, Ribulose bisphosphate carboxylase large chain (P69571; by sequence model)
- Psilotum nudum (Whisk fern) (Lycopodium nudum): rbcL, Ribulose bisphosphate carboxylase large chain (P48714; by sequence model)
- Pteris vittata (Chinese ladder brake): rbcL, Ribulose bisphosphate carboxylase large chain (Q33015; by sequence model)
- Ptychomitrium gardneri (Gardner's ptychomitrium moss): rbcL, Ribulose bisphosphate carboxylase large chain (O98360; by sequence model)
- Pylaiella littoralis (Seaweed) (Conferva littoralis): rbcL, Ribulose bisphosphate carboxylase large chain (P23651; by sequence model)
- Pyrococcus abyssi (strain GE5 / Orsay): rbcL, Ribulose bisphosphate carboxylase (Q9UZD7; by sequence model)
- Pyrococcus furiosus (strain ATCC 43587 / DSM 3638 / JCM 8422 / Vc1): rbcL, Ribulose bisphosphate carboxylase (Q8U1P9; by sequence model)
- Pyrococcus horikoshii (strain ATCC 700860 / DSM 12428 / JCM 9974 / NBRC 100139 / OT-3): rbcL, Ribulose bisphosphate carboxylase (O58677; by sequence model)
- Pyropia dentata (Red alga) (Neoporphyra dentata): rbcL, Ribulose bisphosphate carboxylase large chain (Q760S7)
- Pyropia haitanensis (Red seaweed) (Porphyra haitanensis): rbcL, Ribulose bisphosphate carboxylase large chain (Q760R5)
- Pyropia katadae (Red alga) (Porphyra katadae): rbcL, Ribulose bisphosphate carboxylase large chain (Q760R9)
- Pyropia suborbiculata (Red alga): rbcL, Ribulose bisphosphate carboxylase large chain (P50255; by sequence model)
- Pyropia yezoensis (Susabi-nori) (Porphyra yezoensis): rbcL, Ribulose bisphosphate carboxylase large chain (Q760T5; by sequence model)
- Quercus rubra (Northern red oak) (Quercus borealis): rbcL, Ribulose bisphosphate carboxylase large chain (Q01874; by sequence model)
- Rhamnus cathartica (Common buckthorn): rbcL, Ribulose bisphosphate carboxylase large chain (P31198)
- Rhizobium meliloti (strain 1021) (Ensifer meliloti) (Sinorhizobium meliloti): cbbL, Ribulose bisphosphate carboxylase large chain (P58348; by sequence model)
- Rhodobacter capsulatus (Rhodopseudomonas capsulata): cbbM, Ribulose bisphosphate carboxylase (P50922)
- Rhodobacter capsulatus (strain ATCC BAA-309 / NBRC 16581 / SB1003): cbbM, Ribulose bisphosphate carboxylase (D5AUD5); cbbL, Ribulose bisphosphate carboxylase large chain (O32740; by sequence model)
- Rhododendron hippophaeoides (Rhododendron): rbcL, Ribulose bisphosphate carboxylase large chain (P28447; by sequence model)
- Rhodomonas salina (Pyrenomonas salina): rbcL, Ribulose bisphosphate carboxylase large chain (A6MVT9; by sequence model)
- Rhodopseudomonas palustris (strain ATCC BAA-98 / CGA009): cbbM, Ribulose bisphosphate carboxylase (Q6N0W9; by sequence model); cbbL, Ribulose bisphosphate carboxylase large chain (Q6N9J0; by sequence model)
- Rhodopseudomonas palustris (strain BisA53): cbbM, Ribulose bisphosphate carboxylase (Q07N61; by sequence model); cbbL, Ribulose bisphosphate carboxylase large chain (Q07RX1; by sequence model)
- Rhodopseudomonas palustris (strain BisB18): cbbM, Ribulose bisphosphate carboxylase (Q213J3; by sequence model); cbbL, Ribulose bisphosphate carboxylase large chain (Q219P7; by sequence model)
- Rhodopseudomonas palustris (strain BisB5): cbbL1, Ribulose bisphosphate carboxylase large chain 1 (Q37BZ5; by sequence model); cbbM, Ribulose bisphosphate carboxylase (Q37D32; by sequence model); cbbL2, Ribulose bisphosphate carboxylase large chain 2 (Q37G91; by sequence model)
- Rhodopseudomonas palustris (strain HaA2): cbbL, Ribulose bisphosphate carboxylase large chain (Q2IT03; by sequence model); cbbM, Ribulose bisphosphate carboxylase (Q2J1J9; by sequence model)
- Rhodopseudomonas palustris (strain TIE-1): cbbL, Ribulose bisphosphate carboxylase large chain (B3Q7E1; by sequence model); cbbM, Ribulose bisphosphate carboxylase (B3QB68; by sequence model)
- Rhodospirillum rubrum: cbbM, Ribulose bisphosphate carboxylase (P04718)
- Rhodospirillum rubrum (strain ATCC 11170 / ATH 1.1.1 / DSM 467 / LMG 4362 / NCIMB 8255 / S1): cbbM, Ribulose bisphosphate carboxylase (Q2RRP5; by sequence model)
- Ribes americanum (American black currant): rbcL, Ribulose bisphosphate carboxylase large chain (P31199)
- Rivina humilis (Rougeplant) (Rivina laevis): rbcL, Ribulose bisphosphate carboxylase large chain (P25834; by sequence model)
- Roridula gorgonias (South African fly bush): rbcL, Ribulose bisphosphate carboxylase large chain (P28448; by sequence model)
- Rosa damascena (Damask rose) (Rosa gallica x Rosa moschata): rbcL, Ribulose bisphosphate carboxylase large chain (P31200)
- Rubia tinctorum (Madder): rbcL, Ribulose bisphosphate carboxylase large chain (Q33050; by sequence model)
- Ruttya fruticosa (African azalea): rbcL, Ribulose bisphosphate carboxylase large chain (P28449; by sequence model)
- Saccharum hybrid (Sugarcane): rbcL, Ribulose bisphosphate carboxylase large chain (Q6L391; by sequence model)
- Saccharum officinarum (Sugarcane): rbcL, Ribulose bisphosphate carboxylase large chain (Q6ENV5; by sequence model)
- Salacia pallescens: rbcL, Ribulose bisphosphate carboxylase large chain (P31202; by sequence model)
- Salvadora persica (Toothbrush tree): rbcL, Ribulose bisphosphate carboxylase large chain (P31201; by sequence model)
- Salvia divinorum (Maria pastora) (Diviner's sage): rbcL, Ribulose bisphosphate carboxylase large chain (P36485; by sequence model)
- Sanguinaria canadensis (Bloodroot): rbcL, Ribulose bisphosphate carboxylase large chain (P28450; by sequence model)
- Sarracenia flava (Yellow pitcher plant): rbcL, Ribulose bisphosphate carboxylase large chain (P28451; by sequence model)
- Saururus cernuus (Lizard's tail): rbcL, Ribulose bisphosphate carboxylase large chain (P36486; by sequence model)
- Schlumbergera truncata (Thanksgiving cactus) (Epiphyllum truncatum): rbcL, Ribulose bisphosphate carboxylase large chain (P25835; by sequence model)
- Scutellaria bolanderi (Sierra skullcap): rbcL, Ribulose bisphosphate carboxylase large chain (P28453; by sequence model)
- Securidaca diversifolia (Easter flower) (Polygala diversifolia): rbcL, Ribulose bisphosphate carboxylase large chain (P28454; by sequence model)
- Sedum rubrotinctum (Jelly bean plant) (Stonecrop): rbcL, Ribulose bisphosphate carboxylase large chain (P28455; by sequence model)
- Senega cruciata (Cross-leaved milkwort) (Polygala cruciata): rbcL, Ribulose bisphosphate carboxylase large chain (P28443; by sequence model)
- Senna didymobotrya (Popcorn cassia) (Cassia didymobotrya): rbcL, Ribulose bisphosphate carboxylase large chain (P93880; by sequence model)
- Serenoa repens (Saw palmetto) (Brahea serrulata): rbcL, Ribulose bisphosphate carboxylase large chain (P25836; by sequence model)
- Sesamum indicum (Oriental sesame) (Sesamum orientale): rbcL, Ribulose bisphosphate carboxylase large chain (P36487; by sequence model)
- Sesbania sesban (Egyptian riverhemp) (Aeschynomene sesban): rbcL, Ribulose bisphosphate carboxylase large chain (O62943; by sequence model)
- Setaria italica (Foxtail millet) (Panicum italicum): rbcL, Ribulose bisphosphate carboxylase large chain (P56647; by sequence model)
- Sherardia arvensis (Blue field-madder): rbcL, Ribulose bisphosphate carboxylase large chain (Q33062; by sequence model)
- Silene gallica (Common catchfly) (Small-flowered catchfly): rbcL, Ribulose bisphosphate carboxylase large chain (P25837; by sequence model)
- Sinapis alba (White mustard) (Brassica hirta): rbcL, Ribulose bisphosphate carboxylase large chain (P48715; by sequence model)
- Sinorhizobium medicae (strain WSM419) (Ensifer medicae): cbbL, Ribulose bisphosphate carboxylase large chain (P56889; by sequence model)
- Solandra grandiflora (Chalice vine) (Swartzia grandiflora): rbcL, Ribulose bisphosphate carboxylase large chain (Q33101; by sequence model)
- Solanum bulbocastanum (Ornamental nightshade): rbcL, Ribulose bisphosphate carboxylase large chain (Q2MIH9; by sequence model)
- Solanum lycopersicum (Tomato) (Lycopersicon esculentum): rbcL, Ribulose bisphosphate carboxylase large chain (P27065)
- Solanum tuberosum (Potato): rbcL, Ribulose bisphosphate carboxylase large chain (P25079)
- Solemya velum gill symbiont: cbbL, Ribulose bisphosphate carboxylase large chain (Q673V5; by sequence model)
- Sorghum bicolor (Sorghum) (Sorghum vulgare): rbcL, Ribulose bisphosphate carboxylase large chain (A1E9T2; by sequence model)
- Spigelia marilandica (Woodland pinkroot) (Lonicera marilandica): rbcL, Ribulose bisphosphate carboxylase large chain (P36488)
- Spirogyra maxima (Green alga): rbcL, Ribulose bisphosphate carboxylase large chain (P48716; by sequence model)
- Staurastrum punctulatum (Green alga) (Cosmoastrum punctulatum): rbcL, Ribulose bisphosphate carboxylase large chain (Q32RY7; by sequence model)
- Stegnosperma halimifolium: rbcL, Ribulose bisphosphate carboxylase large chain (P25838; by sequence model)
- Stellaria media (Common chickweed) (Alsine media): rbcL, Ribulose bisphosphate carboxylase large chain (P46820; by sequence model)
- Stigeoclonium helveticum (Green alga): rbcL, Ribulose bisphosphate carboxylase large chain (Q06SI3; by sequence model)
- Streptopus lanceolatus (Rose twisted stalk) (Streptopus roseus): rbcL, Ribulose bisphosphate carboxylase large chain (Q36800; by sequence model)
- Strychnos nux-vomica (Poison nut) (Strychnine tree): rbcL, Ribulose bisphosphate carboxylase large chain (P36489; by sequence model)
- Symbiodinium sp. (Dinoflagellate): rbcL, Ribulose bisphosphate carboxylase (Q41406)
- Symphoricarpos albus (Common snowberry) (Vaccinium album): rbcL, Ribulose bisphosphate carboxylase large chain (Q05993; by sequence model)
- Synechococcus sp: cbbL, Ribulose bisphosphate carboxylase large chain (Q02518; by sequence model)
- Synechococcus sp. (strain CC9311): cbbL, Ribulose bisphosphate carboxylase large chain (Q0I8Q2; by sequence model)
- Synechococcus sp. (strain CC9605): cbbL, Ribulose bisphosphate carboxylase large chain (Q3ALL1; by sequence model)
- Synechococcus sp. (strain CC9902): cbbL, Ribulose bisphosphate carboxylase large chain (Q3AWU1; by sequence model)
- Synechococcus sp. (strain JA-2-3B'a(2-13)) (Cyanobacteria bacterium Yellowstone B-Prime): cbbL, Ribulose bisphosphate carboxylase large chain (Q2JIP3; by sequence model)
- Synechococcus sp. (strain JA-3-3Ab) (Cyanobacteria bacterium Yellowstone A-Prime): cbbL, Ribulose bisphosphate carboxylase large chain (Q2JV67; by sequence model)
- Synechococcus sp. (strain RCC307): cbbL, Ribulose bisphosphate carboxylase large chain (A5GS63; by sequence model)
- Synechococcus sp. (strain WH7803): cbbL, Ribulose bisphosphate carboxylase large chain (P96486; by sequence model)
- Synechocystis sp. (strain ATCC 27184 / PCC 6803 / Kazusa): cbbL, Ribulose bisphosphate carboxylase large chain (P54205; by sequence model)
- Tabebuia heterophylla (White cedar) (Raputia heterophylla): rbcL, Ribulose bisphosphate carboxylase large chain (Q37282; by sequence model)
- Tamarindus indica (Tamarind): rbcL, Ribulose bisphosphate carboxylase large chain (P93869; by sequence model)
- Tasmannia insipida (Pepperbush) (Drimys insipida): rbcL, Ribulose bisphosphate carboxylase large chain (P28456; by sequence model)
- Taxodium distichum (Bald cypress) (Cupressus disticha): rbcL, Ribulose bisphosphate carboxylase large chain (Q9MVE5)
- Tecoma stans (Yellow bells) (Stenolobium stans): rbcL, Ribulose bisphosphate carboxylase large chain (O98671; by sequence model)
- Tetradesmus obliquus (Green alga) (Acutodesmus obliquus): rbcL, Ribulose bisphosphate carboxylase large chain (Q1KVV0; by sequence model)
- Thalassiosira nordenskioeldii (Marine diatom): rbcL, Ribulose bisphosphate carboxylase large chain (O98947; by sequence model)
- Thalassiosira pseudonana (Marine diatom) (Cyclotella nana): rbcL, Ribulose bisphosphate carboxylase large chain (A0T0N6; by sequence model)
- Thermococcus onnurineus (strain NA1): rbcL, Ribulose bisphosphate carboxylase (B6YXA9; by sequence model)
- Thespesia populnea (Portia tree) (Hibiscus populneus): rbcL, Ribulose bisphosphate carboxylase large chain (P28457; by sequence model)
- Thioalkalivibrio sulfidiphilus (strain HL-EbGR7): cbbL, Ribulose bisphosphate carboxylase large chain (B8GQP8; by sequence model)
- Thiobacillus denitrificans (strain ATCC 25259 / T1): cbbL, Ribulose bisphosphate carboxylase large chain (Q56259; by sequence model); cbbM, Ribulose bisphosphate carboxylase (Q60028)
- Thiomonas intermedia (strain K12) (Thiobacillus intermedius): cbbM, Ribulose bisphosphate carboxylase (O84917; by sequence model); cbbL, Ribulose bisphosphate carboxylase large chain (Q9ZHZ1; by sequence model)
- Trianthema portulacastrum (Desert horse-purslane): rbcL, Ribulose bisphosphate carboxylase large chain (P25839; by sequence model)
- Trichodesmium erythraeum (strain IMS101): cbbL, Ribulose bisphosphate carboxylase large chain (Q10WH6; by sequence model)
- Trichormus variabilis (strain ATCC 29413 / PCC 7937) (Anabaena variabilis): cbbL, Ribulose bisphosphate carboxylase large chain (Q3M674; by sequence model)
- Trieres chinensis (Marine centric diatom) (Odontella sinensis): rbcL, Ribulose bisphosphate carboxylase large chain (P49520; by sequence model)
- Triticum aestivum (Wheat): rbcL, Ribulose bisphosphate carboxylase large chain (P11383)
- Trochodendron aralioides (Wheel tree): rbcL, Ribulose bisphosphate carboxylase large chain (P28458; by sequence model)
- Tropaeolum majus (Common nasturtium) (Indian cress): rbcL, Ribulose bisphosphate carboxylase large chain (P48717; by sequence model)
- Tsuga heterophylla (Western hemlock) (Abies heterophylla): rbcL, Ribulose bisphosphate carboxylase large chain (P26964; by sequence model)
- Tupiella akineta (Green alga) (Pseudendoclonium akinetum): rbcL, Ribulose bisphosphate carboxylase large chain (Q3ZJ74; by sequence model)
- Ulmus alata (Winged elm): rbcL, Ribulose bisphosphate carboxylase large chain (Q33245; by sequence model)
- Uncarina grandidieri (Mouse trap tree) (Harpagophytum grandidieri): rbcL, Ribulose bisphosphate carboxylase large chain (P28420; by sequence model)
- Vachellia farnesiana (Sweet acacia) (Acacia farnesiana): rbcL, Ribulose bisphosphate carboxylase large chain (P93998; by sequence model)
- Valantia muralis (Wall valantia): rbcL, Ribulose bisphosphate carboxylase large chain (Q33274; by sequence model)
- Vandenboschia striata (Fern) (Trichomanes striatum): rbcL, Ribulose bisphosphate carboxylase large chain (P43229)
- Variovorax paradoxus (strain S110): cbbL, Ribulose bisphosphate carboxylase large chain (C5CPR2; by sequence model)
- Verbena bonariensis (Argentinian vervain): rbcL, Ribulose bisphosphate carboxylase large chain (P36490; by sequence model)
- Viburnum acerifolium (Mapleleaf viburnum): rbcL, Ribulose bisphosphate carboxylase large chain (P28459; by sequence model)
- Vicia faba (Broad bean) (Faba vulgaris): rbcL, Ribulose bisphosphate carboxylase large chain (P05699)
- Victoria cruziana (Santa Cruz water lily): rbcL, Ribulose bisphosphate carboxylase large chain (Q05803)
- Vigna unguiculata (Cowpea): rbcL, Ribulose bisphosphate carboxylase large chain (O62964; by sequence model)
- Vigna unguiculata subsp. unguiculata (Cowpea) (Vigna sinensis): rbcL, Ribulose bisphosphate carboxylase large chain (P27067)
- Villarsia calthifolia (Marsh flower) (Ornduffia calthifolia): rbcL, Ribulose bisphosphate carboxylase large chain (Q05994; by sequence model)
- Viola sororia (Woolly blue violet): rbcL, Ribulose bisphosphate carboxylase large chain (Q05995; by sequence model)
- Viscum album (European mistletoe): rbcL, Ribulose bisphosphate carboxylase large chain (P48718; by sequence model)
- Vitis aestivalis (Grape): rbcL, Ribulose bisphosphate carboxylase large chain (P28460; by sequence model)
- Vitis sp. (Grape): rbcL, Ribulose bisphosphate carboxylase large chain (P85085; by similarity)
- Vitis vinifera (Grape): rbcL, Ribulose bisphosphate carboxylase large chain (P56648; by sequence model)
- Watsonia angusta: rbcL, Ribulose bisphosphate carboxylase large chain (P93936; by sequence model)
- Weinmannia silvicola (Towai): rbcL, Ribulose bisphosphate carboxylase large chain (P31203)
- Welwitschia mirabilis (Tree tumbo) (Welwitschia bainesii): rbcL, Ribulose bisphosphate carboxylase large chain (P48719; by sequence model)
- Xanthobacter versatilis: cbbL, Ribulose bisphosphate carboxylase large chain (A7IGM0; by sequence model)
- Zamioculcas zamiifolia (Aroid palm) (Caladium zamiifolium): rbcL, Ribulose bisphosphate carboxylase large chain (O98681; by sequence model)
- Zea mays (Maize): rbcL, Ribulose bisphosphate carboxylase large chain (P00874; by sequence model)
- Zygnema circumcarinatum (Green alga): rbcL, Ribulose bisphosphate carboxylase large chain (Q32RQ1; by sequence model)

Literature: PMID:7922027, PMID:9988755, PMID:3681999, PMID:9882445
